Pathway figure: Possible signal pathway by which forskolin regulates arginine methylation
Paper: Forskolin attenuates doxorubicin-induced accumulation of asymmetric dimethylarginine and s-adenosylhomocysteine via methyltransferase activity in leukemic monocytes. Sandhiya Ramachandran, et al. Leuk Res Rep. 2018;9:28-35. PMC5993357, F5

Caption: Possible signal pathway by which forskolin regulates arginine methylation. Forskolin prevents doxorubicin-induced methyltransferase activity which mitigates biosynthesis of ADMA and SAH, the intermediate products of protein methylation. ADMA is an endogenous inhibitor of eNOS which catalyses the formation of nitric oxide. Hence, an increase in intracellular or circulating ADMA concentration leads to eNOS uncoupling and endothelial dysfunction. Such an inhibitory effect of FSK has the potential to prevent eNOS uncoupling under DOX insult. (+) – potentiation; – inhibition; 1 – Methylation pathway; 2 – Transmethylation pathway; 3 – Remethylation pathway; ADMA – asymmetric dimethylarginine; CVD – cardiovascular disease; DDAH – Dimethylarginine dimethylaminohydrolase; DOX – doxorubicin; ED – endothelial dysfunction; eNOS – endothelial nitric oxide; L-cit – L-citrulline; L-NMMA – L-N-monomethylarginine; MAT – methionine adenosyltransferase; MT – methyltransferases; MS – methionine synthase; Met – S-methionine; NO – nitric oxide; SAM – S-adenosylmethionine; SAH – S-adenosylhomocysteine; SAHH – S-adenosylhomocysteine hydrolase; FSK – Forskolin; HCY – homocysteine; L-arg – L-arginine.
